MNXR149136: exo-alpha-sialidase

Reaction: N-acetylneuraminate (MNXM1106046) + GD1b (MNXM727124) = GT1b (MNXM732824) + H2O (WATER)
Not balanced or not checked.
EC numbers: 3.2.1.18 (exo-alpha-sialidase)

The same reaction in each source database:
- KEGG R05998: GT1b + H2O <=> GD1b + N-Acetylneuraminate
